Olfr109 (MGI:MGI:2177492)
Organism: Mus musculus
Type: Gene Ontology causal activity model

Annotated activities:
- Or12d17 acts causally upstream of or within sensory perception of smell [sequence alignment: PMID 14611657]
- Or12d17 acts causally upstream of or within G protein-coupled receptor signaling pathway [sequence alignment: PMID 14611657]
- Or12d17 has olfactory receptor activity [sequence alignment: PMID 14611657]
Other statements:
- Or12d17 (located in membrane) [sequence alignment: PMID 14611657]